Acidic phospholipase A2 CTs-A1 (UniProt P0DJP8, HMDBP14592); also called svPLA2, Phosphatidylcholine 2-acylhydrolase

Organism: Trimeresurus stejnegeri
EC: 3.1.1.4
Specific function: Snake venom phospholipase A2 (PLA2) that shows a moderate inhibition of ADP-induced human platelet aggregation when tested on platelet rich plasma. Exhibits moderate hydrolytic activities and prefers the anionic micelles (dPPC with deoxycholate) to the zwitterionic micelles (dPPC with Triton X-100). PLA2 catalyzes the calcium-dependent hydrolysis of the 2-acyl groups in 3-sn-phosphoglycerides.

Associated metabolites:
Triton X-100

Gene Ontology:
Biological process: lipid catabolic process
Cellular component: extracellular region
Molecular function: metal ion binding; phospholipase A2 activity; toxin activity; phospholipase A2 activity (consuming 1,2-dipalmitoylphosphatidylcholine); phospholipase A2 activity consuming 1,2-dioleoylphosphatidylethanolamine)

References:
PMID 12959640